Organism: Pseudomonas putida (strain ATCC 47054 / DSM 6125 / CFBP 8728 / NCIMB 11950 / KT2440)

Sub-pathway: 2-hydroxy-3-oxobutyl phosphate from D-ribulose 5-phosphate
Step 1 of 1: 3,4-dihydroxy-2-butanone 4-phosphate synthase, gene ribB (PP_0530), UniProt Q88QG4, EC 4.1.99.12
  D-ribulose 5-phosphate = (2S)-2-hydroxy-3-oxobutyl phosphate + formate + H(+) [RHEA:18457]
  Cofactors: Mg(2+), Mn(2+)
  Evidence for the pathway: by sequence model

Sub-pathway: 5-amino-6-(D-ribitylamino)uracil from GTP
Step 1 of 4: GTP cyclohydrolase-2, gene ribA (PP_0522), UniProt Q88QH1, EC 3.5.4.25
  GTP + 4 H2O = 2,5-diamino-6-hydroxy-4-(5-phosphoribosylamino)-pyrimidine + formate + 2 phosphate + 3 H(+) [RHEA:23704]
  Cofactors: Zn(2+)
  Evidence for the pathway: by sequence model

Sub-pathway: riboflavin from 2-hydroxy-3-oxobutyl phosphate and 5-amino-6-(D-ribitylamino)uracil
Step 1 of 2: 6,7-dimethyl-8-ribityllumazine synthase, gene ribH (PP_0517), UniProt Q88QH6, EC 2.5.1.78
  (2S)-2-hydroxy-3-oxobutyl phosphate + 5-amino-6-(D-ribitylamino)uracil = 6,7-dimethyl-8-(1-D-ribityl)lumazine + phosphate + 2 H2O + H(+) [RHEA:26152]
  Function: Catalyzes the formation of 6,7-dimethyl-8-ribityllumazine by condensation of 5-amino-6-(D-ribitylamino)uracil with 3,4-dihydroxy-2-butanone 4-phosphate. This is the penultimate step in the biosynthesis of riboflavin.
  Evidence for the pathway: by sequence model

Pathway: riboflavin biosynthesis (cofactor biosynthesis) in Pseudomonas putida (strain ATCC 47054 / DSM 6125 / CFBP 8728 / NCIMB 11950 / KT2440).
